One subsystem of iAM_Pk459, a genome-scale metabolic model of Plasmodium knowlesi strain H: 2 reactions and 1 gene.
The model file names no subsystems; reactions are grouped by the subsystem or pathway that their identifiers have in BiGG, VMH, KEGG or MetaCyc, so a group may be only a fragment of its pathway.

1. Nucleoside-triphosphatase (ATP), EC 3.6.1.5, 3.6.3.34, 3.6.3.20, 3.6.3.53, 3.6.3.8, 3.6.3.32, 3.6.4.12, 3.6.3.48, 3.6.3.40, 3.6.3.9, 3.6.3.23, 3.6.3.22, 3.6.3.54, 3.6.3.1, 3.6.1.8, 3.6.3.29, 3.6.3.17, 3.6.3.50, 3.6.3.39, 3.6.3.19, 3.6.3.4, 3.6.3.35, 3.6.3.16, 3.6.4.4, 3.6.3.37, 3.6.4.8, 3.6.3.31, 3.6.3.6, 3.6.4.5, 3.6.3.52, 3.6.3.2, 3.6.3.14, 3.6.3.51, 3.6.3.25, 3.6.3.38, 3.6.3.33, 3.6.3.43, 3.6.4.10, 3.6.4.13, 3.6.3.3, 3.6.3.10, 3.6.3.24, 3.6.3.44, 3.6.3.15, 3.6.3.5, 3.6.1.3, 3.6.1.15, 3.6.4.2, 3.6.4.3, 3.6.3.42, 3.6.3.11, 3.6.3.28, 3.6.3.30, 3.6.4.1, 3.6.4.11, 3.6.3.47, 3.6.4.6, 3.6.3.36, 3.6.3.21, 3.6.3.12, 3.6.3.18, 3.6.3.26, 3.6.3.27, 3.6.3.7, 3.6.4.9, 3.6.4.7, 3.6.3.46, 3.6.3.41, 3.6.3.49
   ATP + H2O => ADP + H+ + Phosphate  (cytosol)
   Genes: PKNH_1424000

2. Biomass
   0.0001 Pentaglutamyl folate (THF) [cytosol] + 0.209 L-Alanine [cytosol] + 0.194 L-Arginine [cytosol] + 0.287 L-Asparagine [cytosol] + 0.217 L-Aspartate [cytosol] + 32.369 ATP [cytosol] + 0.01 Cardiolipin(plasmodium) [mitochondria] + 0.0001 CoA [cytosol] + 0.071 CTP [cytosol] + 0.073 L-Cysteine [cytosol] + 0.015 DATP [cytosol] + 0.011 DCTP [cytosol] + 0.011 DGTP [cytosol] + 0.015 DTTP [cytosol] + 0.0001 FAD [cytosol] + 0.0001 GDP-L-fucose [cytosol] + 0.0001 GDP-D-mannose [cytosol] + 0.13 L-Glutamine [cytosol] + 0.306 L-Glutamate [cytosol] + 0.262 Glycine [cytosol] + 0.0001 Reduced glutathione [cytosol] + 0.085 GTP [cytosol] + 32.369 H2O [cytosol] + 0.108 L-Histidine [cytosol] + 0.222 L-Isoleucine [cytosol] + 0.326 L-Leucine [cytosol] + 0.0001 Lipoate (protein bound) [mitochondria] + 0.358 L-Lysine [cytosol] + 0.133 Mannosyl,phosphoethanolaminyl,trimannosyl-glucosaminyl-acylphosphatidyl inositol(plasmodium,C18:0,C18:1,C16:0) [endoplasmic reticulum] + 0.08 L-Methionine [cytosol] + 0.0001 NAD+ [cytosol] + 0.0001 NADP+ [cytosol] + 0.000572 Phosphatidyl inositol(plasmodium,C16:0,C16:0) [cytosol] + 0.000572 Phosphatidyl inositol(plasmodium,C16:0,C18:0) [cytosol] + 0.000572 Phosphatidyl inositol(plasmodium,C16:0,C18:1) [cytosol] + 0.000772 Phosphatidyl inositol(plasmodium,C18:0,C18:0) [cytosol] + 0.000772 Phosphatidyl inositol(plasmodium,C18:0,C18:1) [cytosol] + 0.001741 Phosphatidyl inositol(plasmodium,C18:1,C18:1) [cytosol] + 0.010863 Phosphatidyl choline(plasmodium,C16:0,C16:0) [cytosol] + 0.010863 Phosphatidyl choline(plasmodium,C16:0,C18:0) [cytosol] + 0.010863 Phosphatidyl choline(plasmodium,C16:0,C18:1) [cytosol] + 0.010863 Phosphatidyl choline(plasmodium,C16:0,C18:2) [cytosol] + 0.010863 Phosphatidyl choline(plasmodium,C16:0,C20:4) [cytosol] + 0.017954 Phosphatidyl choline(plasmodium,C18:1,C18:1) [cytosol] + 0.017954 Phosphatidyl choline(plasmodium,C18:1,C18:2) [cytosol] + 0.015775 Phosphatidyl choline(plasmodium,C18:2,C18:2) [cytosol] + 0.006724 Phosphatidyl ethanolamine(plasmodium,C16:0,C16:0) [cytosol] + 0.006724 Phosphatidyl ethanolamine(plasmodium,C16:0,C18:1) [cytosol] + 0.006724 Phosphatidyl ethanolamine(plasmodium,C16:0,C18:2) [cytosol] + 0.007206 Phosphatidyl ethanolamine(plasmodium,C18:1,C18:1) [cytosol] + 0.007206 Phosphatidyl ethanolamine(plasmodium,C18:1,C18:2) [cytosol] + 0.008869 Phosphatidyl ethanolamine(plasmodium,C18:2,C18:2) [cytosol] + 0.006549 Phosphatidyl ethanolamine(plasmodium,C20:4,C20:4) [cytosol] + 0.169 L-Phenylalanine [cytosol] + 0.0001 Protoheme [cytosol] + 0.143 L-Proline [cytosol] + 0.001543 Phosphatidyl serine(plasmodium,C18:0,C18:1) [cytosol] + 0.001543 Phosphatidyl serine(plasmodium,C18:0,C20:4) [cytosol] + 0.001231 Phosphatidyl serine(plasmodium,C18:1,C18:1) [cytosol] + 0.001231 Phosphatidyl serine(plasmodium,C18:1,C20:4) [cytosol] + 0.001451 Phosphatidyl serine(plasmodium,C20:4,C20:4) [cytosol] + 0.044 Putrescine [cytosol] + 0.0001 Pyridoxal 5'-phosphate [cytosol] + 0.0001 Ubiquinol-8 [mitochondria] + 0.32 L-Serine [cytosol] + 0.00463 N-(hexadecanoyl)-sphing-4-enine-1-phosphocholine [golgi apparatus] + 0.0032 N-(octadecanoyl)-sphing-4-enine-1-phosphocholine [golgi apparatus] + 0.003171 N-(tetracosanoyl)-sphing-4-enine-1-phosphocholine [golgi apparatus] + 0.027 Spermidine [cytosol] + 4e-05 1-hexadecanoyl-2,3-dioctadecanoyl-sn-glycerol [cytosol] + 1.4e-05 1,2-dioctadecanoyl-3-(9Z-octadecenoyl)-sn-glycerol [cytosol] + 1.4e-05 Triacylglycerol(18:0/18:1(9Z)/16:0) or 1-palmitoyl-2-stearoyl-3-oleoyl-glycerol [cytosol] + 3.2e-05 1-(9Z-octadecenoyl)-2,3-di-(9Z,12Z-octadecadienoyl)-sn-glycerol [cytosol] + 0.0001 Thiamine diphosphate [cytosol] + 0.171 L-Threonine [cytosol] + 0.025 L-Tryptophan [cytosol] + 0.159 L-Tyrosine [cytosol] + 0.072 UTP [cytosol] + 0.208 L-Valine [cytosol] => 32.369 ADP [cytosol] + 32.369 H+ [cytosol] + 32.369 Phosphate [cytosol]

Subsystem: Biomass and maintenance functions